Organism: Mus musculus

Ligands in cell-cell communication lists:
1. [this receptor] (Gap junction alpha-5 protein): listed by CellChatDB v2, NeuronChatDB; GAP signalling; cell-cell contact; Gap-junction-protein; PMID 32532966, 15094344
2. Calcium: listed by MEBOCOST; metabolite channel
3. Gja1 (Gap junction alpha-1 protein): listed by CellChatDB v2; GAP signalling; cell-cell contact; PMID 32532966, 15094344
4. Gja3 (Gap junction alpha-3 protein): listed by CellChatDB v2; GAP signalling; cell-cell contact; PMID 32532966, 15094344
5. Gja6 (Gap junction alpha-6 protein): listed by CellChatDB v2; GAP signalling; cell-cell contact; PMID 32532966, 15094344
6. Gjc1 (Gap junction gamma-1 protein): listed by CellChatDB v2; GAP signalling; cell-cell contact; PMID 32532966, 15094344

Receptor: Gja5
Protein name: Gap junction alpha-5 protein